RHEA:31351: lupan-3beta,20-diol synthase

Enzyme classification: EC 4.2.1.128, lupan-3beta,20-diol synthase
Equation: lupan-3beta,20-diol = (S)-2,3-epoxysqualene + H2O
Participants:
- lupan-3beta,20-diol [lupan-3β,20-diol]: CHEBI:62735; formula C30H52O2, charge 0; SMILES CC(C)(O)[C@@H]1CC[C@]2(C)CC[C@]3(C)[C@H](CC[C@@H]4[C@@]5(C)CC[C@H](O)C(C)(C)[C@@H]5CC[C@]43C)[C@@H]12
- (S)-2,3-epoxysqualene: CHEBI:15441; formula C30H50O, charge 0; SMILES CC(C)=CCC/C(C)=C/CC/C(C)=C/CC/C=C(\C)CC/C=C(\C)CC[C@@H]1OC1(C)C
- H2O [water]: CHEBI:15377; formula H2O, charge 0; SMILES O
Reaction SMILES (left to right): [H][C@]12CC[C@@]3([H])[C@@](C)(CC[C@@]4(C)CC[C@@]([H])(C(C)(C)O)[C@@]43[H])[C@]1(C)CC[C@@]1([H])C(C)(C)[C@@H](O)CC[C@]21C>>CC(C)=CCC/C(C)=C/CC/C(C)=C/CC/C=C(\C)CC/C=C(\C)CC[C@@H]1OC1(C)C.[H]O[H]
Status: approved, chemically balanced.
Gene Ontology function: GO:0102245 lupan-3beta,20-diol synthase activity
Cross-references: MetaCyc RXN-12338; KEGG R09743

Enzymes curated in Swiss-Prot (1 proteins, 1 organisms):
- Arabidopsis thaliana (Mouse-ear cress): LUP1, Lupeol synthase 1 (Q9C5M3; experimental; PMID:10930257, PMID:11247608)

Literature: PMID:10930257, PMID:17107079
